Caption: KEGG analysis for immune‐related pathway. A, Comparison of differentially expressed genes in T‐cell receptor signaling pathway between eHCC and normal groups. B, between CHB and normal groups. C, between chronic and normal groups. D, between CS and normal groups. Note: Red indicates up‐regulation, and green down‐regulation. KEGG, kyoto encyclopedia of genes and genomes
Paper: Distinctive pattern of AHNAK methylation level in peripheral blood mononuclear cells and the association with HBV‐related liver diseases. Libo Sun, et al. Cancer Med. 2018 Oct;7(10):5178-5186. PMC6198198, F3
Pathway figure: KEGG analysis for immune‐related pathway
